Organism: Homo sapiens

Regulation collected from pathway and interaction resources:
1. Binding partners, no direction known: DTL [SPIKE; PMID 16949367]

Intercellular roles and location: intracellular

Target: CUL4A+DDB1+RBX1
Identifier: complex of P62877_Q13619_Q16531